CCDC97 (coiled-coil domain containing 97)
Signalling relations curated in SPIKE. Organism: Homo sapiens.

- Interacts with: MAPK14 (Y2H) [PMID 20936779]